Vagina
Organism: Homo sapiens
Source: UniProt tissue, tissue

Members (6):
- CLCA2, DEFA5, GREB1L, KRT4, NWD1, PKP3